Phan2017 - innate immune in oncolytic virotherapy (BioModels BIOMD0000000748)

Organism: Homo sapiens
Publication: PMID 29379572
Annotated as: NCIT:C62713

The paper describes a model on the key components for tumor–immune dynamics in multiple myeloma. Created by COPASI 4.25 (Build 207)
This model is described in the article: The Role of the Innate Immune System in Oncolytic Virotherapy Tuan Anh Phan and Jianjun Paul Tian Computational and Mathematical Methods in Medicine (2017) 6587258
Abstract: The complexity of the immune responses is a major challenge in current virotherapy. This study incorporates the innate immune response into our basic model for virotherapy and investigates how the innate immunity affects the outcome of virotherapy. The viral therapeutic dynamics is largely determined by the viral burst size, relative innate immune killing rate, and relative innate immunity decay rate. The innate immunity may complicate virotherapy in the way of creating more equilibria when the viral burst size is not too big, while the dynamics is similar to the system without innate immunity when the viral burst size is big.

Compartments: tumor microenvironment (size 1) NCIT:C94498

Species
- x: initial 0.99; CL:0001063. relative uninfected tumor cell =x/Capacity
- y: initial 0.01; CL:0001063. relative infected tumor cell =y/Capacity
- v: initial 0.01; NCIT:C717. relative free virus =v/Capacity
- z: initial 0.01; NCIT:C28241. relative immune cell population =z/Capacity

Reactions
1. tumor growth: (nothing) => x
   rate = tumor_microenvironment * t_g(r, x)
   GO:0008283
2. tumor death: x => (nothing)
   rate = tumor_microenvironment * t_d(r, x)
   GO:0008219
3. tumor cross-infection: x => (nothing)
   modifier: y (raises the rate)
   rate = tumor_microenvironment * t_cross(r, x, y)
4. infected tumor killing: y => (nothing)
   modifier: z (raises the rate)
   rate = tumor_microenvironment * t_k(c, y, z)
   GO:0002418
5. infected tumor death: y => (nothing)
   rate = tumor_microenvironment * inft_d(y)
   GO:0008219
6. virus multiplication in infected tumor: (nothing) => v
   modifier: y (raises the rate)
   rate = tumor_microenvironment * v_rep(b, y)
   NCIT:C94345
7. virus clearing: v => (nothing)
   rate = tumor_microenvironment * v_clear(e, v)
8. virus killing by immune: v => (nothing)
   modifier: z (raises the rate)
   rate = tumor_microenvironment * v_k(d, v, z)
   GO:0006955
9. immune stimulation: (nothing) => z
   modifier: y (raises the rate)
   rate = tumor_microenvironment * imm_s(m, y, z)
   GO:0070661
10. immune cell death: z => (nothing)
   rate = tumor_microenvironment * imm_d(n, z)
   GO:0008219
11. infection: x + v => y
   rate = tumor_microenvironment * infection_0(a, x, v)
   NCIT:C3439

Functions
- t_g(r, x) = r * x
- t_k(c, y, z) = c * y * z
- inft_d(y) = y
- t_d(r, x) = r * x * x
- t_cross(r, x, y) = r * x * y
- v_rep(b, y) = b * y
- infection_0(a, x, v) = a * x * v
- v_k(d, v, z) = d * v * z
- v_clear(e, v) = e * v
- imm_s(m, y, z) = m * y * z
- imm_d(n, z) = n * z

Parameters
r = 0.36 1; a = 0.11 1; c = 0.48 1; d = 0.16 1; e = 0.2 1; m = 0.6 1; n = 0.036 1; b = 9 1